MNXR97077: Deoxyadenylate kinase (GTP)

Reaction: GDP (MNXM1103285) + dADP (MNXM735047) = GTP (MNXM1103553) + dAMP (MNXM432)
Mass and charge balanced.
Compounds:
- GDP (MNXM1103285; chebi:58189), C10H12N5O11P2, charge -3, SMILES NC1=NC2=C(N=CN2[C@@H]2O[C@H](COP(=O)([O-])OP(=O)([O-])[O-])[C@@H](O)[C@H]2O)C(=O)N1
- dADP (MNXM735047; chebi:57667), C10H12N5O9P2, charge -3, SMILES NC1=NC=NC2=C1N=CN2[C@H]1C[C@H](O)[C@@H](COP(=O)([O-])OP(=O)([O-])[O-])O1
- GTP (MNXM1103553; chebi:37565), C10H12N5O14P3, charge -4, SMILES NC1=NC2=C(N=CN2[C@@H]2O[C@H](COP(=O)([O-])OP(=O)([O-])OP(=O)([O-])[O-])[C@@H](O)[C@H]2O)C(=O)N1
- dAMP (MNXM432; chebi:58245), C10H12N5O6P, charge -2, SMILES NC1=NC=NC2=C1N=CN2[C@H]1C[C@H](O)[C@@H](COP(=O)([O-])[O-])O1

The same reaction in each source database:
- BiGG DADK3 (Deoxyadenylate kinase (GTP)): DADP C10H12N5O9P2 + GDP C10H12N5O11P2 = DAMP C10H12N5O6P + GTP C10H12N5O14P3
